# Lingo1
Organism: Mus musculus
Protein name: Leucine-rich repeat and immunoglobulin-like domain-containing nogo receptor-interacting protein 1

Receptors in cell-cell communication lists:
- Rtn4 (Reticulon-4): listed by Baccin 2020, OmniPath ligrecextra; most lists have ligand and receptor the other way round; membrane ligand; curators' verdict: not expressed
- Lingo1 (Leucine-rich repeat and immunoglobulin-like domain-containing nogo receptor-interacting protein 1): listed by ConnectomeDB2025; inferred from the human pair; PMID 22514275
- Omg (Oligodendrocyte-myelin glycoprotein): listed by Baccin 2020; most lists have ligand and receptor the other way round; membrane ligand; curators' verdict: not expressed